Type: synthetic organic

Targets:
1. egl-9 family hypoxia inducible factor 1 [EGLN1] (inhibitor, inhibition; pIC50 9.7; human; PMID 22364528)
2. egl-9 family hypoxia inducible factor 2 [EGLN2] (inhibitor, inhibition; pIC50 9.7; human; PMID 22364528)
3. egl-9 family hypoxia inducible factor 3 [EGLN3] (inhibitor, inhibition; pIC50 8.5; human; PMID 22364528)

Ligand: compound 6ee [PMID: 22364528]